A KEGG ortholog group

Reactions catalysed
  ADP-glucose + D-Glucose 1-phosphate <=> ADP + alpha-Maltose 1-phosphate (R11530)

Pathways
  Starch and sucrose metabolism (map00500)
  Metabolic pathways (map01100)

Functional classification
  KEGG Orthology (KO) > Brite Hierarchies > Protein families: metabolism > Glycosyltransferases
  Enzymes > 2. Transferases > 2.4  Glycosyltransferases > 2.4.1  Hexosyltransferases > 2.4.1.342  this ortholog
  Glycosyltransferases > Polysaccharide > Storage polysaccharide

Name of this ortholog: alpha-maltose-1-phosphate synthase
KEGG ortholog K16148
Symbol: glgM
EC: 2.4.1.342

Genes in model organisms
  Mycobacterium tuberculosis H37Rv: glgA

Cross-references
  COG: COG0438
  CAZy: GT4

References
  Koliwer-Brandl H et al. Metabolic Network for the Biosynthesis of Intra- and Extracellular alpha-Glucans Required for Virulence of Mycobacterium tuberculosis. PLoS Pathog 12:e1005768 (2016) doi:10.1371/journal.ppat.1005768
